Organism: Pseudomonas aeruginosa PAO1
Location: Cytoplasmic Membrane
General function: transport

Protein: hypothetical protein (PA1270)